Al-Tuwairqi2020 - Dynamics of cancer virotherapy - Phase I treatment (BioModels BIOMD0000001031)

Organism: Homo sapiens
Publication: PMID 32738266
Annotated as: NCIT:C15438, NCIT:C62713, GO:0002837, DOID:162

This ordinary differential equation model of cancer virotherapy dynamics is described in the publication: Salma M. Al-Tuwairqi, Najwa O. Al-Johani, Eman A. Simbawa, "Modeling dynamics of cancer radiovirotherapy", Journal of Theoretical Biology, Volume 506, 2020, 110405, ISSN 0022-5193, DOI: 10.1016/j.jtbi.2020.110405.
Comment: This model is represented by the equations in system (2) of the publication manuscript and describes the cancer-virus interactions for the Phase I virotherapy treatment.
Abstract: Advances in genetic engineering have paved the way for a new therapy for cancer, which is called virotherapy. This treatment uses genetically engineered viruses which selectively infect, replicate in, and destroy cancer cells without damaging normal cells. Furthermore, current research and clinical trials have indicated that these viruses can be delivered as single agents or in combination with other therapies. In this paper, we propose systems of ordinary differential equations for modeling the dynamics of aggressive tumor growth under radiovirotherapy treatment. We divide the treatment period into two phases; consequently, we present two mathematical models. First, we formulate the virotherapy model as Phase I of the treatment. Then we extend the model to include radiotherapy in combination with virotherapy as Phase II of the treatment. Comprehensive qualitative analyses of both models are conducted. Furthermore, numerical experiments are performed in order to support the analytical results. An analysis of the parameters is also carried out to investigate their effects on the outcome of the treatment. Overall, the analytical results reveal that radiovirotherapy is more effective than, and a good alternative to, virotherapy, as it is capable of eradicating tumors completely.

Compartments: Whole_organism (size 1) NCIT:C13413

Species
- uninfected_cancer_cells: initial 0.6; CL:0001063; CHEBI:144829; EFO:0001460
- infected_cancer_cells: initial 0; BTO:0000152; CL:0001063; CHEBI:144829
- free_virus: initial 0.5; NCIT:C717

Reactions
1. uninfected_cancer_cell_growth: (nothing) => uninfected_cancer_cells
   rate = Whole_organism * Rate_Law_for_uninfected_cancer_cell_growth(uninfected_cancer_cells, f)
   GO:0008283
2. cancer_cell_infection: uninfected_cancer_cells => infected_cancer_cells
   modifier: free_virus (raises the rate)
   rate = Whole_organism * Rate_Law_for_cancer_cell_infection(uninfected_cancer_cells, free_virus)
   NCIT:C3439
3. infected_cancer_cell_lysis: infected_cancer_cells => free_virus
   rate = Whole_organism * k1 * infected_cancer_cells
   with k1 = 1
   GO:0008219, GO:0044659
4. virus_infection/removal: free_virus => (nothing)
   modifier: uninfected_cancer_cells (raises the rate)
   rate = Whole_organism * Rate_Law_for_virus_infection_removal(m, uninfected_cancer_cells, free_virus, h)
   GO:0046718

Functions
- Rate_Law_for_uninfected_cancer_cell_growth(x, f) = f * x
- Rate_Law_for_virus_infection_removal(m, x, v, h) = m * x * v + h * v
- Rate_Law_for_cancer_cell_infection(x, v) = x * v

Parameters
f = 0; h = 0.15; m = 0.02